Organism: Pyricularia oryzae (strain 70-15 / ATCC MYA-4617 / FGSC 8958) (Rice blast fungus) (Magnaporthe oryzae)

Member: Ubiquinone biosynthesis protein COQ4, mitochondrial, gene COQ4, UniProt A4RBZ3, EC 4.1.1.130
  a 4-hydroxy-3-methoxy-5-(all-trans-polyprenyl)benzoate + H(+) = a 2-methoxy-6-(all-trans-polyprenyl)phenol + CO2 [RHEA:81179]
  Cofactors: Zn(2+)
  Location: Mitochondrion inner membrane; Peripheral membrane protein; Matrix side
  Function: Lyase that catalyzes the C1-decarboxylation of 4-hydroxy-3-methoxy-5-(all-trans-polyprenyl)benzoic acid into 2-methoxy-6-(all-trans-polyprenyl)phenol during ubiquinone biosynthesis.
  Evidence for the pathway: by sequence model

Pathway: ubiquinone biosynthesis (cofactor biosynthesis) in Pyricularia oryzae (strain 70-15 / ATCC MYA-4617 / FGSC 8958) (Rice blast fungus) (Magnaporthe oryzae).
